cis-3-Chloro-2-propene-1-ol (cpd04016) in ModelSEED biochemistry

formula C3H5ClO, charge 0, mass 92.0; SMILES OC/C=C\Cl; InChIKey HJGHXDNIPAWLLE-UPHRSURJSA-N

Synonyms: cis-3-Chloroallyl alcohol

KEGG C06612

Formed in:
- H2O + cis-1,3-Dichloropropene <=> H+ + Cl- + cis-3-Chloro-2-propene-1-ol (rxn03669, EC 3.8.1.5)
Consumed in:
- cis-3-Chloro-2-propene-1-ol => 2 H+ + 3-Chloroallyl aldehyde (rxn03549, EC 1.1.1.1)
- cis-3-Chloro-2-propene-1-ol => 2 H+ + cis-3-Chloroallyl aldehyde (rxn06889, EC 1.1.1.1)
- NAD + cis-3-Chloro-2-propene-1-ol <=> NADH + H+ + cis-3-Chloroallyl aldehyde (rxn14089, EC 1.1.1.1)